DUMP biosynthesis in Chlamydia trachomatis serovar L2 (strain ATCC VR-902B / DSM 19102 / 434/Bu)

Class: Pyrimidine metabolism

Sub-pathway: dUMP from dCTP (dUTP route)
Step 1 of 2: dCTP deaminase, gene dcd (CTL0294), UniProt B0B9E6, EC 3.5.4.13
  dCTP + H2O + H(+) = dUTP + NH4(+) [RHEA:22680]
  Function: Catalyzes the deamination of dCTP to dUTP.
  Evidence for the pathway: by sequence model
Step 2 of 2: Deoxyuridine 5'-triphosphate nucleotidohydrolase, gene dut (CTL0544), UniProt B0B7K8, EC 3.6.1.23
  dUTP + H2O = dUMP + diphosphate + H(+) [RHEA:10248]
  Cofactors: Mg(2+)
  Evidence for the pathway: by sequence model
